Slc10a5, solute carrier family 10 (sodium/bile acid cotransporter family), member 5 (Mus musculus)
============================================================

Lipid-related gene in the LIPID MAPS Proteome Database (LMP001564). Gene ID 241877. UniProt Q5PT54.

Synonyms: Gm405; mP5
Alternate names: sodium/bile acid cotransporter 5; Na(+)/bile acid cotransporter 5; solute carrier family 10 member 5
Map Location: 3 A1 3
Similarity: Belongs to the bile acid:sodium symporter (BASS) (TC 2.A.28) family. {ECO:0000305}.
Subcellular Location: Membrane {ECO:0000305}; Multi-pass membrane protein {ECO:0000305}.
GO function: bile acid:sodium symporter activity (IEA)
GO component: integral component of membrane (IEA)
Domains: Bile acid:sodium symporter/arsenical resistance protein Acr3